CSR1 (Phosphatidylinositol transfer protein CSR1, Q06705), Saccharomyces cerevisiae S288c

Lipid metabolism enzyme curated in SwissLipids (SLP:000000355). Curated reactions: 1.

1. 1,2-diacyl-sn-glycero-3-phospho-1D-myo-inositol => 1,2-diacyl-sn-glycero-3-phospho-1D-myo-inositol (RHEA:38692)